# General transcription factor II-I (gene GTF2I, UniProt A7MB80, BMDBP02594)

Organism: Bos taurus
Type: enzyme
Specific function: Interacts with the basal transcription machinery by coordinating the formation of a multiprotein complex at the C-FOS promoter, and linking specific signal responsive activator complexes. Promotes the formation of stable high-order complexes of SRF and PHOX1 and interacts cooperatively with PHOX1 to promote serum-inducible transcription of a reporter gene deriven by the C-FOS serum response element (SRE). Acts as a coregulator for USF1 by binding independently two promoter elements, a pyrimidine-rich initiator (Inr) and an upstream E-box. Required for the formation of functional ARID3A DNA-binding complexes and for activation of immunoglobulin heavy-chain transcription upon B-lymphocyte activation (By similarity).

## Associated metabolites
L-Tyrosine